# (Gal)2 (GlcNAc)2 (Man)1 (Neu5Ac)1
KEGG glycan G11392

Properties:
  Mass: 1202.1
  Composition: (Gal)2 (GlcNAc)2 (Man)1 (Neu5Ac)1

Cross-references:
  GlyTouCan: G27875ET
  JCGGDB: JCGG-STR015540

References:
  Chai W et al. High prevalence of 2-mono- and 2,6-di-substituted manol-terminating sequences among O-glycans released from brain glycopeptides by reductive alkaline hydrolysis. Eur J Biochem 263:879-88 (1999) PMID:10469154
